Reactions and enzymes of one metabolic pathway
1. 2 ATP + NH3 + hydrogencarbonate = 2 ADP + phosphate + carbamoyl phosphate
   enzyme: carbamoyl-phosphate synthase (ammonia) (EC 6.3.4.16) [Homo sapiens CPS1, CAD; Mus musculus Cps1, Cad; Saccharomyces cerevisiae S288C CPA2, URA2; Escherichia coli K-12 carB; Arabidopsis thaliana CARB; Bacillus subtilis subsp. subtilis str. 168 pyrAB, carB]; carbamoyl-phosphate synthase (glutamine-hydrolysing) (EC 6.3.5.5) [Homo sapiens CAD; Mus musculus Cad; Saccharomyces cerevisiae S288C CPA1, CPA2, URA2; Escherichia coli K-12 carA, carB; Arabidopsis thaliana CARA, CARB; Bacillus subtilis subsp. subtilis str. 168 pyrAA, pyrAB, carA, carB]
   note: multi-step reaction; natural substrates, multi-step reaction
   ids: KEGG R07641; MetaCyc RXN-13202,RXN-22735; BRENDA BR137
2. ATP + L-citrulline + L-aspartate = AMP + diphosphate + 2-(Nomega-L-arginino)succinate
   enzyme: argininosuccinate synthase (EC 6.3.4.5) [Homo sapiens ASS1; Mus musculus Ass1; Saccharomyces cerevisiae S288C ARG1; Escherichia coli K-12 argG; Arabidopsis thaliana At4g24830; Bacillus subtilis subsp. subtilis str. 168 argG]
   note: natural substrates
   ids: KEGG R01954; MetaCyc ARGSUCCINSYN-RXN; SABIO-RK 572; BRENDA BR142,BS408483
3. carbamoyl phosphate + L-ornithine = phosphate + L-citrulline
   enzyme: ornithine carbamoyltransferase (EC 2.1.3.3) [Homo sapiens OTC; Mus musculus Otc; Saccharomyces cerevisiae S288C ARG3; Escherichia coli K-12 argI, argF; Arabidopsis thaliana OTC; Bacillus subtilis subsp. subtilis str. 168 argF]; putrescine carbamoyltransferase (EC 2.1.3.6); agmatine deiminase (EC 3.5.3.12) [Arabidopsis thaliana AIH]
   note: natural substrates
   ids: KEGG R01398; MetaCyc ORNCARBAMTRANSFER-RXN; SABIO-RK 98; BRENDA BR43950,BS140887
4. 2-(Nomega-L-arginino)succinate = fumarate + L-arginine
   enzyme: argininosuccinate lyase (EC 4.3.2.1) [Homo sapiens ASL; Mus musculus Asl; Saccharomyces cerevisiae S288C ARG4; Escherichia coli K-12 argH; Arabidopsis thaliana At5g10920; Bacillus subtilis subsp. subtilis str. 168 argH]; adenylosuccinate lyase (EC 4.3.2.2) [Homo sapiens ADSL; Mus musculus Adsl; Saccharomyces cerevisiae S288C ADE13; Escherichia coli K-12 purB; Bacillus subtilis subsp. subtilis str. 168 purB]
   note: natural substrates
   ids: KEGG R01086; MetaCyc ARGSUCCINLYA-RXN; SABIO-RK 573; BRENDA BR3431
5. L-arginine + H2O = L-ornithine + urea
   enzyme: arginase (EC 3.5.3.1) [Homo sapiens ARG1, ARG2, AGMAT; Mus musculus Arg1, Arg2, Agmat; Saccharomyces cerevisiae S288C CAR1; Arabidopsis thaliana ARGAH1, ARGAH2; Bacillus subtilis subsp. subtilis str. 168 rocF]; guanidinobutyrase (EC 3.5.3.7) [Homo sapiens AGMAT; Mus musculus Agmat]
   note: natural substrates
   ids: KEGG R00551; MetaCyc ARGINASE-RXN; SABIO-RK 574; BRENDA BR19260
Gene names in square brackets are Swiss-Prot proteins with that EC number.

Pathway: urea cycle (MetaCyc pathway; reactions matched in BKMS-react)